Bbof1 mouse PMID:37494937
Organism: Mus musculus
Type: Gene Ontology causal activity model

Activities:
1. activity of Bbof1 [mutant phenotype: PMID 37494937]
   occurs in: sperm [PMID 37494937]
   is causally upstream of or within negative regulation of microtubule depolymerization [mutant phenotype: PMID 37494937]

2. activity of Bbof1 [mutant phenotype: PMID 37494937]
   occurs in: corpus epididymis [PMID 37494937]
   is causally upstream of or within negative regulation of microtubule depolymerization [mutant phenotype: PMID 37494937]

3. activity of Bbof1 [mutant phenotype: PMID 37494937]
   occurs in: sperm flagellum [PMID 37494937]
   is causally upstream of or within cilium movement involved in cell motility [mutant phenotype: PMID 37494937]

4. activity of Bbof1 [mutant phenotype: PMID 37494937]
   is causally upstream of or within flagellated sperm motility [mutant phenotype: PMID 37494937]

5. activity of Bbof1 [mutant phenotype: PMID 37494937]
   is causally upstream of or within single fertilization [mutant phenotype: PMID 37494937]

6. activity of Bbof1 [direct assay: PMID 37494937]
   occurs in: spermatid axoneme [PMID 37494937]

7. activity of Bbof1 [mutant phenotype: PMID 37494937]
   is causally upstream of or within protein stabilization [mutant phenotype: PMID 37494937]

Gene products: Bbof1